Organism: Shewanella denitrificans (strain OS217 / ATCC BAA-1090 / DSM 15013)

Member: 3-ketoacyl-CoA thiolase, gene fadA (Sden_0014), UniProt Q12TB5, EC 2.3.1.16
  an acyl-CoA + acetyl-CoA = a 3-oxoacyl-CoA + CoA [RHEA:21564]
  Location: Cytoplasm
  Evidence for the pathway: by sequence model
Member: 3-ketoacyl-CoA thiolase, gene fadI (Sden_1529), UniProt Q12P12, EC 2.3.1.16
  an acyl-CoA + acetyl-CoA = a 3-oxoacyl-CoA + CoA [RHEA:21564]
  Location: Cytoplasm
  Function: Catalyzes the final step of fatty acid oxidation in which acetyl-CoA is released and the CoA ester of a fatty acid two carbons shorter is formed.
  Evidence for the pathway: by sequence model

Pathway: fatty acid beta-oxidation (lipid metabolism) in Shewanella denitrificans (strain OS217 / ATCC BAA-1090 / DSM 15013).
